MNXR114886: (R)-aromatic lactate dehydrogenase

Reaction: NAD(P) + (2R)-2-hydroxy-3-(4-hydroxyphenyl)propanoate = 3-(4-hydroxyphenyl)pyruvate + NAD(P)H
Not balanced or not checked.
EC numbers: 1.1.1.222 (Transferred entry: 1.1.1.110); 1.1.1.237 (hydroxyphenylpyruvate reductase)

The same reaction in each source database:
- MetaCyc 1.1.1.222-RXN: (R)-3-(4-hydroxyphenyl)lactate + NAD(P)+ <= 3-(4-hydroxyphenyl)pyruvate + NAD(P)H + H+
- ModelSEED rxn16869 ((R)-aromatic lactate dehydrogenase; (R)-3-(4-hydroxyphenyl)lactate:NAD(P)+ 2-oxidoreductase; (R)-4-hydroxyphenyllactate dehydrogenase; 1.1.1.222-RXN.c; D-hydrogenase, D-aryllactate): H+ + p-hydroxyphenylpyruvate + NADH-P-OR-NOP = (R)-3-(4-Hydroxyphenyl)lactate + NAD-P-OR-NOP
